MNXR123048: RXN-9878.c

Reaction: NADH + 1,2-dichlorobenzene + H(+) + O2 = NAD(+) + (1R,2S)-3,4-dichlorocyclohexa-3,5-diene-1,2-diol
Mass and charge balanced.
Compounds:
- NADH (MNXM10; chebi:57945), C21H27N7O14P2, charge -2, SMILES NC(=O)C1=CN([C@@H]2O[C@H](COP(=O)([O-])OP(=O)([O-])OC[C@H]3O[C@@H](N4C=NC5=C4N=CN=C5N)[C@H](O)[C@@H]3O)[C@@H](O)[C@H]2O)C=CC1
- 1,2-dichlorobenzene (MNXM13824; chebi:35290), C6H4Cl2, charge 0, SMILES ClC1=C(Cl)C=CC=C1
- H(+) (MNXM1; mnx:PROTON), H, charge 1, SMILES [H+]
- O2 (MNXM735438; chebi:15379), O2, charge 0, SMILES O=O
- NAD(+) (MNXM8; chebi:57540), C21H26N7O14P2, charge -1, SMILES NC(=O)C1=CC=C[N+]([C@@H]2O[C@H](COP(=O)([O-])OP(=O)([O-])OC[C@H]3O[C@@H](N4C=NC5=C4N=CN=C5N)[C@H](O)[C@@H]3O)[C@@H](O)[C@H]2O)=C1
- (1R,2S)-3,4-dichlorocyclohexa-3,5-diene-1,2-diol (MNXM9528; metacycM:CPD-10624), C6H6Cl2O2, charge 0, SMILES O[C@@H]1C=C(Cl)C(Cl)=C[C@@H]1O
EC numbers: 1.14.12.26 (chlorobenzene dioxygenase); 1.14.12.f

The same reaction in each source database:
- MetaCyc RXN-9878: 1,2-dichlorobenzene + dioxygen + NADH + H+ => (1R,2S)-3,4-dichlorocyclohexa-3,5-diene-1,2-diol + NAD+
- ModelSEED rxn25906 (RXN-9878.c): NADH + O2 + H+ + o-Dichlorobenzene = NAD + 1,2-dichlorobenzene dihydrodiol
